Ortholog: class IV lanthipeptide synthase
KEGG ortholog K27863
Symbol: lanL, venL
EC: 3.13.2.4
